Pathway: fatty acid biosynthesis
Organism: Methylorubrum populi (strain ATCC BAA-705 / NCIMB 13946 / BJ001) (Methylobacterium populi)

Class: Lipid metabolism

Member: Acyl carrier protein, gene acpP (Mpop_0529), UniProt B1ZK55
  Location: Cytoplasm
  Function: Carrier of the growing fatty acid chain in fatty acid biosynthesis.
  Evidence for the pathway: by sequence model
